Regulon: NGA1 regulon
Species: Arabidopsis thaliana
Database: ATRM (Arabidopsis Transcriptional Regulatory Map)
Regulator gene: AT2G46870, AP2/B3-like transcriptional factor family protein

Activated targets (1):
- SHP1 (AT3G58780), K-box region and MADS-box transcription factor family protein: PMID 19435933
